Pathway figure: Molecular Insight into the Therapeutic Effects of Stem Cell-Derived Exosomes in Respiratory Diseases and the Potential for Pulmonary Delivery
Paper: Molecular Insight into the Therapeutic Effects of Stem Cell-Derived Exosomes in Respiratory Diseases and the Potential for Pulmonary Delivery. Mohammad H. Azhdari, et al. Int J Mol Sci. 2022 Jun;23(11):6273. PMC9181737, F2
Possible Homo sapiens genes, matched automatically to the figure's text: TLR4, IKBKB, FZD6, USP5

Caption: SC-Exo miRNA cargo regulates dysregulated pathways in ARDS. NF-κB is one of the main pathways in which out of balance activity in ARDS leads to lung damage. NF-κB upregulation during ARDS leads to an increased level of proinflammatory factors and sonic hedgehog (Shh) protein, which triggers the hedgehog signaling pathway and begins epithelial–mesenchymal transition in alveolar-epithelial cells. SC-Exos can restore balance to the NF-κB pathway activity and prevent inflammation and EMT, mediated by several miRNAs targeting different proteins upstream of the NF-κB, including TLR4 and IKKβ. FZD6 is another target of SC-Exo miRNA, and its suppression can lead to NF-κB downregulation; however, it is mainly associated with the Wnt/β-Catenin pathway, and the underlying relation between FZD6 and NF-κB is not fully determined.
